A lipid-related gene of Saccharomyces cerevisiae S288c (LIPID MAPS Proteome Database).

EC Number: 1.6.2.2
Catalytic Activity: NADH + 2 ferricytochrome b5 = NAD(+) + H(+) + 2 ferrocytochrome b5.
Cofactor: Name=FAD; Xref=ChEBI:CHEBI:57692;
Function: The outer membrane form may mediate the reduction of outer membrane cytochrome b5, and the soluble inter-membrane space form may transfer electrons from external NADH to cytochrome c, thereby mediating an antimycin-insensitive, energy-coupled oxidation of external NADH by yeast mitochondria. Involved in the reduction of D-erythroascorbyl free radicals
Function: The outer membrane form may mediate the reduction of outer membrane cytochrome b5, and the soluble inter-membrane space form may transfer electrons from external NADH to cytochrome c, thereby mediating an antimycin-insensitive, energy-coupled oxidation of external NADH by yeast mitochondria. Involved in the reduction of D-erythroascorbyl free radicals. {ECO:0000269 PubMed:11420140}.
Induction: By osmotic stress
Induction: By osmotic stress. {ECO:0000269 PubMed:15590813}.
Ptm: There are two isoforms of NADH-cytochrome b5 reductase, a 34 kDa form (p34) and a 32 kDa form (p32). The p34 form becomes firmly anchored to the outer mitochondrial membrane after an incomplete translocation arrest. The p32 form is formed after translocation of the p34 precursor to the inner mitochondrial membrane, where it is processed by mitochondrial inner membrane peptidase (IMP) complex and released to the intermembrane space.
Similarity: Belongs to the flavoprotein pyridine nucleotide cytochrome reductase family
Similarity: Belongs to the flavoprotein pyridine nucleotide cytochrome reductase family. {ECO:0000305}.
Similarity: Contains 1 FAD-binding FR-type domain
Similarity: Contains 1 FAD-binding FR-type domain. {ECO:0000255 PROSITE-ProRule:PRU00716}.
Subcellular Location: NADH-cytochrome b5 reductase p32 form: Mitochondrion intermembrane space.
Subcellular Location: NADH-cytochrome b5 reductase p34 form: Mitochondrion outer membrane; Single-pass membrane protein.
KEGG pathways: Amino sugar and nucleotide sugar metabolism; Biosynthesis of secondary metabolites
GO function: cytochrome-b5 reductase activity, acting on NAD(P)H (IDA)
GO process: cellular response to oxidative stress (IMP); ergosterol biosynthetic process (IDA)
GO component: integral component of mitochondrial outer membrane (IDA); mitochondrial intermembrane space (IDA); mitochondrial outer membrane (IDA)
Domains: Ferredoxin reductase-type FAD-binding domain; Flavoprotein pyridine nucleotide cytochrome reductase; NADH:cytochrome b5 reductase (CBR); Oxidoreductase FAD/NAD(P)-binding; Oxidoreductase, FAD-binding domain; Riboflavin synthase-like beta-barrel

Together, these records describe MCR1, Mcr1p (Saccharomyces cerevisiae S288c).